Organism: Homo sapiens

Regulation collected from pathway and interaction resources:
- Signalling regulators without a cited paper, each activates [this gene product]: GAB2, GRB2, IL2, IL2RA, IL2RB, IL2RG, JAK1, JAK3, LCK, PIK3CA, PIK3R1, PTPN11, SHC1, SHC2, SHC3, SOS1 [Wang]
- AR (Androgen receptor) regulates transcription of [this gene product] [HTRIdb; PMID 20610535]
- FOXP3 (Forkhead box protein P3) regulates transcription of [this gene product] [HTRIdb; PMID 20554955]
- Binding partners, no direction known: ATXN1 [HPRD, SPIKE; PMID 16713569]

Intercellular roles and location: intracellular, receptor, transmembrane

Target: SGMS1
Identifier: Q86VZ5
Protein name: Phosphatidylcholine:ceramide cholinephosphotransferase 1